S-(1,2-dichlorovinyl)cysteine
Mus musculus, Comparative Toxicogenomics Database, MeSH C039961

S-(1,2-dichlorovinyl)cysteine results in increased expression of protein:
- Ccnd1, Cdk4, Cdk6 (PMID 16495211)

S-(1,2-dichlorovinyl)cysteine results in decreased expression of protein:
- Cdkn2a, Ppp1ca (PMID 16495211)

S-(1,2-dichlorovinyl)cysteine results in increased phosphorylation of protein:
- Ppp1ca, Rb1 (PMID 16495211)
